MNXR173662: ethanol:cytochrome c oxidoreductase

Reaction: ethanol (MNXM1108092) + 2 an oxidized cytochrome cL (MNXM8480) = 2 Reduced cytochrome cL (MNXM726786) + acetaldehyde (MNXM75)
Not balanced or not checked.
EC numbers: 1.1.2.7 (methanol dehydrogenase (cytochrome c))

The same reaction in each source database:
- ModelSEED rxn15989 (ethanol:cytochrome c oxidoreductase; R09127): Ethanol + 2 Cytochrome cL = Acetaldehyde + 2 Reduced cytochrome cL
